EC 7.6.2.11: ABC-type polyamine transporter

Reaction catalysed:
- ATP + H2O + polyamine-[polyamine-binding protein]Side 1 = ADP + phosphate + polyamineSide 2 + [polyamine-binding protein]Side 1
Other names: polyamine ABC transporter; polyamine-transporting ATPase
Comments:
- An ATP-binding cassette (ABC) type transporter, characterized by the presence of two similar ATP-binding domains/proteins and two integral membrane domains/proteins.
- Does not undergo phosphorylation during the transport process.
- A bacterial enzyme that imports putrescine and spermidine.
- In Escherichia coli the enzyme imports spermidine preferentially.
- Formerly EC 3.6.3.31.
Class: Translocases (EC 7.-.-.-) > Catalysing the translocation of other compounds (EC 7.6.-.-) > Linked to the hydrolysis of a nucleoside triphosphate (EC 7.6.2.-)
Rhea reactions: spermidine(out) + ATP + H2O = spermidine(in) + ADP + phosphate + H(+) (RHEA:29999)

Swiss-Prot proteins (158 in 157 organisms):
- Acetivibrio thermocellus (strain ATCC 27405 / DSM 1237 / JCM 9322 / NBRC 103400 / NCIMB 10682 / NRRL B-4536 / VPI 7372) (Clostridium thermocellum): potA (A3DDF6)
- Acidothermus cellulolyticus (strain ATCC 43068 / DSM 8971 / 11B): potA (A0LUE6)
- Aggregatibacter actinomycetemcomitans (Actinobacillus actinomycetemcomitans) (Haemophilus actinomycetemcomitans): potA (O85818)
- Aliivibrio fischeri (strain ATCC 700601 / ES114) (Vibrio fischeri): potA (Q5E586)
- Aster yellows witches'-broom phytoplasma (strain AYWB): potA (Q2NK31)
- Bacillus anthracis: potA (Q81TH8)
- Bacillus cereus (strain ATCC 10987 / NRS 248): potA (Q73BM0)
- Bacillus cereus (strain ATCC 14579 / DSM 31 / CCUG 7414 / JCM 2152 / NBRC 15305 / NCIMB 9373 / NCTC 2599 / NRRL B-3711): potA (Q81GC1)
- Bacillus cereus (strain ZK / E33L): potA (Q63E84)
- Bacillus thuringiensis (strain Al Hakam): potA (A0RBB0)
- Bacillus thuringiensis subsp. konkukian (strain 97-27): potA (Q6HLQ9)
- Bacteroides fragilis (strain ATCC 25285 / DSM 2151 / CCUG 4856 / JCM 11019 / LMG 10263 / NCTC 9343 / Onslow / VPI 2553 / EN-2): potA (Q5LBT4)
- Bacteroides fragilis (strain YCH46): potA (Q64SQ6)
- Bacteroides thetaiotaomicron (strain ATCC 29148 / DSM 2079 / JCM 5827 / CCUG 10774 / NCTC 10582 / VPI-5482 / E50): potA (Q8A883)
- Borrelia garinii subsp. bavariensis (strain ATCC BAA-2496 / DSM 23469 / PBi) (Borreliella bavariensis): potA (Q660M8)
- Borreliella afzelii (strain PKo) (Borrelia afzelii): potA (Q0SML1)
- Borreliella burgdorferi (strain ATCC 35210 / DSM 4680 / CIP 102532 / B31) (Borrelia burgdorferi): potA (O51587)
- Chromobacterium violaceum (strain ATCC 12472 / DSM 30191 / JCM 1249 / CCUG 213 / NBRC 12614 / NCIMB 9131 / NCTC 9757 / MK): potA (Q7NQN5)
- Clostridioides difficile (strain 630) (Peptoclostridium difficile): potA (Q18AM3)
- Clostridium acetobutylicum (strain ATCC 824 / DSM 792 / JCM 1419 / IAM 19013 / LMG 5710 / NBRC 13948 / NRRL B-527 / VKM B-1787 / 2291 / W): potA (Q97KS6)
- Clostridium novyi (strain NT): potA (A0PY57)
- Clostridium perfringens (strain 13 / Type A): potA (Q8XIZ5)
- Clostridium perfringens (strain ATCC 13124 / DSM 756 / JCM 1290 / NCIMB 6125 / NCTC 8237 / Type A): potA (Q0TNZ3)
- Clostridium perfringens (strain SM101 / Type A): potA (Q0SRL2)
- Desulfitobacterium hafniense (strain Y51): potA (Q24XJ2)
- Enterococcus faecalis (strain ATCC 700802 / V583): potA (Q830W6)
- Escherichia coli (strain K12): potA (P69874)
- Escherichia coli (strain UTI89 / UPEC): potA (Q1RD28)
- Escherichia coli O157:H7: potA (P69876)
- Escherichia coli O1:K1 / APEC: potA (A1AA20)
- Escherichia coli O6:H1 (strain CFT073 / ATCC 700928 / UPEC): potA (P69875)
- Escherichia coli O6:K15:H31 (strain 536 / UPEC): potA (Q0TIU8)
- Frankia alni (strain DSM 45986 / CECT 9034 / ACN14a): potA (Q0RAT5)
- Fusobacterium nucleatum subsp. nucleatum (strain ATCC 25586 / DSM 15643 / BCRC 10681 / CIP 101130 / JCM 8532 / KCTC 2640 / LMG 13131 / VPI 4355): potA (Q8RI39)
- Geobacillus kaustophilus (strain HTA426): potA (Q5L222)
- Haemophilus ducreyi (strain 35000HP / ATCC 700724): potA (Q7VNG4)
- Haemophilus influenzae (strain 86-028NP): potA (Q4QK57)
- Haemophilus influenzae (strain ATCC 51907 / DSM 11121 / KW20 / Rd): potA (P45171)
- Hahella chejuensis (strain KCTC 2396): potA (Q2SJY7)
- Histophilus somni (strain 129Pt) (Haemophilus somnus): potA (Q0I3Y9)
- Lacticaseibacillus paracasei (strain ATCC 334 / BCRC 17002 / CCUG 31169 / CIP 107868 / KCTC 3260 / NRRL B-441) (Lactobacillus paracasei): potA (Q03AH0)
- Lactiplantibacillus plantarum (strain ATCC BAA-793 / NCIMB 8826 / WCFS1) (Lactobacillus plantarum): potA (Q88ZJ6)
- Lactobacillus acidophilus (strain ATCC 700396 / NCK56 / N2 / NCFM): potA (Q5FL41)
- Lactobacillus delbrueckii subsp. bulgaricus (strain ATCC 11842 / DSM 20081 / BCRC 10696 / JCM 1002 / NBRC 13953 / NCIMB 11778 / NCTC 12712 / WDCM 00102 / Lb 14): potA (Q1GB17)
- Lactobacillus delbrueckii subsp. bulgaricus (strain ATCC BAA-365 / Lb-18): potA (Q04BG2)
- Lactobacillus gasseri (strain ATCC 33323 / DSM 20243 / BCRC 14619 / CIP 102991 / JCM 1131 / KCTC 3163 / NCIMB 11718 / NCTC 13722 / AM63): potA (Q042G7)
- Lactobacillus johnsonii (strain CNCM I-12250 / La1 / NCC 533): potA (Q74K65)
- Lactococcus lactis subsp. cremoris (strain SK11): potA (Q02Z10)
- Lactococcus lactis subsp. lactis (strain IL1403) (Streptococcus lactis): potA (Q9CGD4)
- Latilactobacillus sakei subsp. sakei (strain 23K) (Lactobacillus sakei subsp. sakei): potA (Q38VW6)
- Lawsonia intracellularis (strain PHE/MN1-00): potA (Q1MQ44)
- Legionella pneumophila (strain Lens): potA (Q5WXF0)
- Legionella pneumophila (strain Paris): potA (Q5X627)
- Legionella pneumophila subsp. pneumophila (strain Philadelphia 1 / ATCC 33152 / DSM 7513): potA (Q5ZWE4)
- Leuconostoc mesenteroides subsp. mesenteroides (strain ATCC 8293 / DSM 20343 / BCRC 11652 / CCM 1803 / JCM 6124 / NCDO 523 / NBRC 100496 / NCIMB 8023 / NCTC 12954 / NRRL B-1118 / 37Y): potA (Q03ZQ0)
- Levilactobacillus brevis (strain ATCC 367 / BCRC 12310 / CIP 105137 / JCM 1170 / LMG 11437 / NCIMB 947 / NCTC 947) (Lactobacillus brevis): potA (Q03PF2)
- Ligilactobacillus salivarius (strain UCC118) (Lactobacillus salivarius): potA (Q1WVI7)
- Listeria innocua serovar 6a (strain ATCC BAA-680 / CLIP 11262): potA (Q92DL6)
- Listeria monocytogenes serotype 4b (strain F2365): potA (Q722B1)
- Listeria monocytogenes serovar 1/2a (strain ATCC BAA-679 / EGD-e): potA (Q8Y8T6)
- Listeria welshimeri serovar 6b (strain ATCC 35897 / DSM 20650 / CCUG 15529 / CIP 8149 / NCTC 11857 / SLCC 5334 / V8): potA (A0AGP9)
- Malacoplasma penetrans (strain HF-2) (Mycoplasma penetrans): potA (Q8EUR3)
- Mannheimia succiniciproducens (strain KCTC 0769BP / MBEL55E): potA (Q65UE1)
- Marinobacter nauticus (strain ATCC 700491 / DSM 11845 / VT8) (Marinobacter aquaeolei): potA (A1TXH7)
- Mesomycoplasma hyopneumoniae (strain 232) (Mycoplasma hyopneumoniae): potA (Q5ZZZ7)
- Mesomycoplasma hyopneumoniae (strain 7448) (Mycoplasma hyopneumoniae): potA (Q4A7I1)
- Mesomycoplasma hyopneumoniae (strain J / ATCC 25934 / NCTC 10110) (Mycoplasma hyopneumoniae): potA (Q4A9E1)
- Mesoplasma florum (strain ATCC 33453 / NBRC 100688 / NCTC 11704 / L1) (Acholeplasma florum): potA (Q6F0V4)
- Mesorhizobium japonicum (strain LMG 29417 / CECT 9101 / MAFF 303099) (Mesorhizobium loti (strain MAFF 303099)): potA (Q98HF7)
- Methylococcus capsulatus (strain ATCC 33009 / NCIMB 11132 / Bath): potA (Q60AI1)
- Mycobacterium sp. (strain KMS): potA (A1UG51)
- Mycobacterium sp. (strain MCS): potA (Q1B8V9)
- Mycolicibacterium vanbaalenii (strain DSM 7251 / JCM 13017 / BCRC 16820 / KCTC 9966 / NRRL B-24157 / PYR-1) (Mycobacterium vanbaalenii): potA (A1TAI4)
- Mycoplasma capricolum subsp. capricolum (strain California kid / ATCC 27343 / NCTC 10154): potA (Q2SSS4)
- Mycoplasma mobile (strain ATCC 43663 / 163K / NCTC 11711) (Mesomycoplasma mobile): potA (Q6KIP2)
- Mycoplasma mycoides subsp. mycoides SC (strain CCUG 32753 / NCTC 10114 / PG1): potA (Q6MU19)
- Mycoplasmoides gallisepticum (strain R(low / passage 15 / clone 2)) (Mycoplasma gallisepticum): potA (Q7NB11)
- Mycoplasmoides genitalium (strain ATCC 33530 / DSM 19775 / NCTC 10195 / G37) (Mycoplasma genitalium): potA (P47288)
- Mycoplasmoides pneumoniae (strain ATCC 29342 / M129 / Subtype 1) (Mycoplasma pneumoniae): potA (P75059)
- Mycoplasmopsis pulmonis (strain UAB CTIP) (Mycoplasma pulmonis): potA (Q98QE1)
- Mycoplasmopsis synoviae (strain 53) (Mycoplasma synoviae): potA (Q4A5Q4)
- Nitratidesulfovibrio vulgaris (strain ATCC 29579 / DSM 644 / CCUG 34227 / NCIMB 8303 / VKM B-1760 / Hildenborough) (Desulfovibrio vulgaris): potA (Q72FW5)
- Nitrosomonas europaea (strain ATCC 19718 / CIP 103999 / KCTC 2705 / NBRC 14298): potA (Q82TL6)
- Nitrosomonas eutropha (strain DSM 101675 / C91 / Nm57): potA (Q0AGF4)
- Nitrosospira multiformis (strain ATCC 25196 / NCIMB 11849 / C 71): potA (Q2YAD6)
- Nostoc sp. (strain PCC 7120 / SAG 25.82 / UTEX 2576): potA (Q8YM92)
- Oceanobacillus iheyensis (strain DSM 14371 / CIP 107618 / JCM 11309 / KCTC 3954 / HTE831): potA (Q8ELR4)
- Oenococcus oeni (strain ATCC BAA-331 / PSU-1): potA (Q04G50)
- Oleidesulfovibrio alaskensis (strain ATCC BAA-1058 / DSM 17464 / G20) (Desulfovibrio alaskensis): potA (Q30V33)
- Onion yellows phytoplasma (strain OY-M): potA (Q6YPR6)
- Pasteurella multocida (strain Pm70): potA (Q9CP06)
- Pectobacterium atrosepticum (strain SCRI 1043 / ATCC BAA-672) (Erwinia carotovora subsp. atroseptica): potA (Q6D4E2)
- Photobacterium profundum (strain SS9): potA (Q6LR20)
- Protochlamydia amoebophila (strain UWE25): potA (Q6MCV4)
- Pseudomonas aeruginosa (strain ATCC 15692 / DSM 22644 / CIP 104116 / JCM 14847 / LMG 12228 / 1C / PRS 101 / PAO1): potA1 (Q9I6T2), potA2 (Q9HY19)
- Pseudomonas aeruginosa (strain UCBPP-PA14): potA (Q02R79)
- Pseudomonas fluorescens (strain ATCC BAA-477 / NRRL B-23932 / Pf-5): potA (Q4K681)
- Pseudomonas fluorescens (strain Pf0-1): potA (Q3KBH4)
- Psychrobacter cryohalolentis (strain ATCC BAA-1226 / DSM 17306 / VKM B-2378 / K5): potA (Q1QE80)
- Roseobacter denitrificans (strain ATCC 33942 / OCh 114) (Erythrobacter sp. (strain OCh 114)) (Roseobacter denitrificans): potA (Q160M2)
- Rubrobacter xylanophilus (strain DSM 9941 / JCM 11954 / NBRC 16129 / PRD-1): potA (Q1AS06)
- Ruegeria pomeroyi (strain ATCC 700808 / DSM 15171 / DSS-3) (Silicibacter pomeroyi): potA (Q5LT05)
- Ruegeria sp. (strain TM1040) (Silicibacter sp.): potA (Q1GIE5)
- Salmonella choleraesuis (strain SC-B67): potA (Q57QC8)
- Salmonella paratyphi A (strain ATCC 9150 / SARB42): potA (Q5PMK1)
- Salmonella typhi: potA (Q8Z7H7)
- Salmonella typhimurium (strain LT2 / SGSC1412 / ATCC 700720): potA (P40790)
- Shigella boydii serotype 4 (strain Sb227): potA (Q31ZK0)
- Shigella dysenteriae serotype 1 (strain Sd197): potA (Q32EY4)
- Shigella flexneri: potA (P69877)
- Shigella flexneri serotype 5b (strain 8401): potA (Q0T5R2)
- Shigella sonnei (strain Ss046): potA (Q3Z2Z3)
- Spiroplasma citri: potA (Q14Q07)
- Staphylococcus aureus (strain COL): potA (Q5HGY5)
- Staphylococcus aureus (strain MRSA252): potA (Q6GHY6)
- Staphylococcus aureus (strain MSSA476): potA (Q6GAB5)
- Staphylococcus aureus (strain MW2): potA (Q7A169)
- Staphylococcus aureus (strain Mu50 / ATCC 700699): potA (Q99V03)
- Staphylococcus aureus (strain N315): potA (Q7A679)
- Staphylococcus aureus (strain NCTC 8325 / PS 47): potA (Q2G2A7)
- Staphylococcus aureus (strain USA300): potA (Q2FHY1)
- Staphylococcus aureus (strain bovine RF122 / ET3-1): potA (Q2YX74)
- Staphylococcus epidermidis (strain ATCC 12228 / FDA PCI 1200): potA (Q8CPN0)
- Staphylococcus epidermidis (strain ATCC 35984 / DSM 28319 / BCRC 17069 / CCUG 31568 / BM 3577 / RP62A): potA (Q5HQ70)
- Staphylococcus haemolyticus (strain JCSC1435): potA (Q4L5B3)
- Staphylococcus saprophyticus subsp. saprophyticus (strain ATCC 15305 / DSM 20229 / NCIMB 8711 / NCTC 7292 / S-41): potA (Q49WM4)
- Streptococcus agalactiae serotype III (strain NEM316): potA (Q8E554)
- Streptococcus agalactiae serotype Ia (strain ATCC 27591 / A909 / CDC SS700): potA (Q3K0Y6)
- Streptococcus agalactiae serotype V (strain ATCC BAA-611 / 2603 V/R): potA (Q8DZJ0)
- Streptococcus mutans serotype c (strain ATCC 700610 / UA159): potA (Q8DUF7)
- Streptococcus pneumoniae (strain ATCC BAA-255 / R6): potA (Q8DPC2)
- Streptococcus pneumoniae serotype 2 (strain D39 / NCTC 7466): potA (Q04JW0)
- Streptococcus pneumoniae serotype 4 (strain ATCC BAA-334 / TIGR4): potA (Q97Q42)
- Streptococcus pyogenes serotype M1: potA (Q99ZS8)
- Streptococcus pyogenes serotype M12 (strain MGAS2096): potA (Q1JBV6)
- Streptococcus pyogenes serotype M12 (strain MGAS9429): potA (Q1JLT7)
- Streptococcus pyogenes serotype M18 (strain MGAS8232): potA (Q7CN92)
- Streptococcus pyogenes serotype M2 (strain MGAS10270): potA (Q1JGY7)
- Streptococcus pyogenes serotype M28 (strain MGAS6180): potA (Q48TP4)
- Streptococcus pyogenes serotype M3 (strain ATCC BAA-595 / MGAS315): potA (P0CZ34)
- Streptococcus pyogenes serotype M3 (strain SSI-1): potA (P0CZ35)
- Streptococcus pyogenes serotype M4 (strain MGAS10750): potA (Q1J6Q6)
- Streptococcus pyogenes serotype M6 (strain ATCC BAA-946 / MGAS10394): potA (Q5XCA4)
- Streptococcus sanguinis (strain SK36): potA (A3CMQ7)
- Streptococcus thermophilus (strain ATCC BAA-250 / LMG 18311): potA (Q5M397)
- Streptococcus thermophilus (strain ATCC BAA-491 / LMD-9): potA (Q03JH1)
- Streptococcus thermophilus (strain CNRZ 1066): potA (Q5LYN4)
- Thermobifida fusca (strain YX): potA (Q47T99)
- Thermotoga maritima (strain ATCC 43589 / DSM 3109 / JCM 10099 / NBRC 100826 / MSB8): potA (Q9X196)
- Treponema pallidum (strain DSM 117211 / Nichols): potA (O83658)
- Trichodesmium erythraeum (strain IMS101): potA (Q110U3)
- Trichormus variabilis (strain ATCC 29413 / PCC 7937) (Anabaena variabilis): potA (Q3MAR5)
- Ureaplasma parvum serovar 3 (strain ATCC 700970): potA (Q9PR37)
- Vibrio cholerae serotype O1 (strain ATCC 39315 / El Tor Inaba N16961): potA (Q9KS33)
- Vibrio parahaemolyticus serotype O3:K6 (strain RIMD 2210633): potA (Q87PH3)
- Vibrio vulnificus (strain CMCP6): potA (Q8D9J4)
- Vibrio vulnificus (strain YJ016): potA (Q7MKU3)
